Pathway: Aromatic compound metabolism
Organism: Alcaligenes sp. (strain NyZ215)

Class: Aromatic compound metabolism

Member: 2-nitrophenol 2-monooxygenase, gene onpA, UniProt A7KS54, EC 1.14.13.31
  2-nitrophenol + 2 NADPH + O2 + 2 H(+) => catechol + nitrite + 2 NADP(+) + H2O [RHEA:19457] PMID:17616586, PMID:22267507
  Cofactors: FAD, heme b
  Regulation: The monooxygenase activity is increased by 60% and 450% after addition of FAD and hemin, respectively (PubMed:22267507). Activity is enhanced in the presence of Mg(2+), Ca(2+), Mn(2+) or Co(2+) (PubMed:22267507). Na(+), K(+), Fe(2+), Cu(2+), Zn(2+) and Ni(2+) have no effect or a negative effect (PubMed:22267507). Activity is inhibited by halogen ions, including F(-), Cl(-), Br(-) and I(-) (PubMed:22267507).
  Function: FAD-dependent monooxygenase involved in the degradation of ortho-nitrophenol (ONP) (PubMed:17616586). It catalyzes the monooxygenation of ortho-nitrophenol to form catechol via ortho-benzoquinone, concomitant with oxygen and NADPH consumption and nitrite release (PubMed:17616586, PubMed:22267507). In vitro, it can also use 4-methyl-2-nitrophenol and it shows lower activity with 5-fluoro-2-nitrophenol (PubMed:17616586). Activity is strongly reduced when NADPH is replaced by NADH (PubMed:17616586).
  Evidence for the pathway: curator inference (PMID:17616586)
Member: Probable ortho-benzoquinone reductase, gene onpB, UniProt A7KS55, EC 1.-.-.-
  Cofactors: [2Fe-2S] cluster
  Function: Oxidoreductase involved in the degradation of ortho-nitrophenol (ONP) (PubMed:17616586). It may act as an ortho-benzoquinone reductase, converting ortho-benzoquinone to catechol (PubMed:17616586).
  Evidence for the pathway: curator inference (PMID:17616586)
Member: Catechol 1,2-dioxygenase, gene onpC, UniProt A7KS56, EC 1.13.11.1
  catechol + O2 => cis,cis-muconate + 2 H(+) [RHEA:23852] PMID:17616586
  Cofactors: Fe(3+)
  Evidence for the pathway: curator inference (PMID:17616586)
